Neural progenitor-specific SWI/SNF ATP-dependent chromatin remodeling complex, ARID1A-SMARCA4 variant
Organism: Mus musculus
Complex Portal accession: CPX-1253
Also called: neural progenitor-specific BAF ATP-dependent chromatin remodeling complex; neural progenitor-specific SWI/SNF ATP-dependent chromatin remodelling complex; neural progenitor-specific SWI/SNF complex; neural progenitor-specific SWItch/Sucrose Non-Fermentable complex; neural progenitor-specific BAF complex; neural progenitor-specific BRG1-associated factors complex; neural progenitor-specific BRM-associated factors complex; neural progenitor-specific mSWI/SNF complex; npBAF complex

An ATP-dependent chromatin remodeling complex which is recruited to tissue- and lineage-specific promoters and enhancers of target genes and then alters chromatin structure. The precise process is undefined but the complex appears to reduce the superhelicity of the promoter region DNA around nucleosomes and may produce short DNA loops that are detached from the the nucleosomes, enabling access to the promoter region for a range of transcription factors and the pre-initiation complex (PIC). The complex also plays a role in double-strand break and nucleotide excision repair mechanisms and in the decatenation of newly replicated sister chromatids, a requirement for proper chromosome segregation during mitosis. Also targeted to chromatin by phosphatidylinositol-4,5-bisphosphate which promotes the complex binding to actin filaments. The complex additionally interacts with a range of nuclear receptors and the vitamin D receptor (Vdr, P48281) via Smarcd subunits. The neural progenitor-specific SWI/SNF complex is critical for self-renewal, maintenance and pluripotency of neural progenitor stem cells by selectively activating or repressing its target genes. In this variant of the complex transcriptional repression is probably driven by the presence of the Arid1a subunit. During neural development a switch from a progenitor to a post-mitotic chromatin remodeling mechanism occurs as neurons exit the cell cycle and become committed to their adult state. This process requires a switch of two subunits: Actl6a is replaced by Actl6b (Q99MR0) and PHF10 replaced by Dpf1 (Q9QX66) or Dpf3 (P58269) in neuron-specific SWI/SNF complexes. The SWI/SNF complexes have been reported as consisting of 8 to 14 subunits. Although similar in function to the embryonic stem cell-specific SWI/SNF complex the composition of the neural progenitor-specific SWI/SNF complexes is more similar to the standard SWI/SNF complexes. It is likely that the two ATPases, Smarca2/Brm (CPX-1252) and Smarca4/Brg1 (this complex) do not co-occur in the same complex. Smarcd1 (Baf60a) and Smarcd3 (Baf60c) also may not co-occur. It is not clear yet if Dpf2/Baf45d (Q61103) is a member of the neural progenitor-specific SWI/SNF complex. Mutations in several subunits affect tissue and developmental processes such as nervous system and cardiac development and maintenance of pluripotency resulting in tumorigenesis or the development of intellectual disorders.

Properties: MW approximately 2 MDa. May contain 2 instances of each subunit as calculated total MW for all subunits is approximately 1 MDa. While the complex is recruited to chromatin by lineage-specific transcription factors it also binds directly to the DNA via several of its subunits, such as Arid1a, Smarcb1 and Smarce1. Smarce1 also has DNA binding-bending activity.

Gene Ontology: regulation of G1/S transition of mitotic cell cycle (GO:2000045); positive regulation of double-strand break repair (GO:2000781); regulation of nucleotide-excision repair (GO:2000819); npBAF complex (GO:0071564); chromatin remodeling (GO:0006338); double-stranded DNA binding (GO:0003690); ATPase activity (GO:0016887); chromatin (GO:0000785); regulation of mitotic metaphase/anaphase transition (GO:0030071); ATP binding (GO:0005524); DNA binding, bending (GO:0008301); phosphatidylinositol-4,5-bisphosphate binding (GO:0005546); positive regulation of cell differentiation (GO:0045597); regulation of transcription from RNA polymerase II promoter (GO:0006357); regulation of G0 to G1 transition (GO:0070316); ATPase-dependent chromatin remodeler activity (GO:0140658)

Components:
- Arid1a (AT-rich interactive domain-containing protein 1A, UniProt A2BH40)
- Smarce1 (SWI/SNF-related matrix-associated actin-dependent regulator of chromatin subfamily E member 1, UniProt O54941)
- Actb (Actin, cytoplasmic 1, UniProt P60710)
- Smarcc1 (SWI/SNF complex subunit SMARCC1, UniProt P97496)
- Smarca4 (SWI/SNF-related matrix-associated actin-dependent regulator of chromatin subfamily A member 4, UniProt Q3TKT4)
- Smarcd1 (SWI/SNF-related matrix-associated actin-dependent regulator of chromatin subfamily D member 1, UniProt Q61466)
- Smarcd3 (SWI/SNF-related matrix-associated actin-dependent regulator of chromatin subfamily D member 3, UniProt Q6P9Z1)
- Smarcc2 (SWI/SNF complex subunit SMARCC2, UniProt Q6PDG5)
- Phf10 (PHD finger protein 10, UniProt Q9D8M7)
- Smarcb1 (SWI/SNF-related matrix-associated actin-dependent regulator of chromatin subfamily B member 1, UniProt Q9Z0H3)
- Actl6a (Actin-like protein 6A, UniProt Q9Z2N8)

EC: 3.6.4
Evidence: biological system reconstruction evidence based on inference from background scientific knowledge used in manual assertion (ECO:0005547)
References: PMID 11790558, PMID 18809673, PMID 23644491, PMID 11073988, PMID 9843504, PMID 28408647, PMID 10884406, PMID 9845365, PMID 12620226